# aldehyde oxygenase (deformylating)
EC 4.1.99.5
Class: Lyases > Carbon-carbon lyases > Other carbon-carbon lyases
Systematic name: a long-chain aldehyde alkane-lyase
Also called: decarbonylase; aldehyde decarbonylase; octadecanal decarbonylase; octadecanal alkane-lyase

Reaction:
a long-chain aldehyde + O2 + 2 NADPH + 2 H+ = an alkane + formate + H2O + 2 NADP+

Reactions in KEGG:
Long-chain aldehyde <=> Alkane + CO (R09466)
Octadecanal + Oxygen + 2 NADPH + 2 H+ <=> Heptadecane + Formate + H2O + 2 NADP+ (R03728)

Substrates:
long-chain aldehyde; O2; NADPH; H+

Products:
alkane; formate; H2O; NADP+

Pathways:
Cutin, suberine and wax biosynthesis (map00073)
Biosynthesis of secondary metabolites (map01110)

Comment:
Contains a diiron center. Involved in the biosynthesis of alkanes. The enzyme from the cyanobacterium Nostoc punctiforme PCC 73102 is only active in vitro in the presence of ferredoxin, ferredoxin reductase and NADPH, and produces mostly C15 and C17 alkanes [2,3]. The enzyme from pea (Pisum sativum) produces alkanes of chain length C18 to C32 and is inhibited by metal-chelating agents [1]. The substrate for this enzyme is formed by EC 1.2.1.80, acyl-[acyl-carrier protein] reductase.

Orthologs:
fatty aldehyde decarbonylase (K14331)
aldehyde decarbonylase (CER1, K15404): Arabidopsis AT1G02190, CER1, AT2G37700, CER3

History:
EC 4.1.99.5 created 1989, modified 2011, modified 2013

References:
Cheesbrough TM and Kolattukudy PE. Alkane biosynthesis by decarbonylation of aldehydes catalyzed by a particulate preparation from Pisum sativum. Proc Natl Acad Sci U S A 81:6613-7 (1984) PMID:6593720
Schirmer A et al. Microbial biosynthesis of alkanes. Science 329:559-62 (2010) PMID:20671186
Warui DM et al. Detection of formate, rather than carbon monoxide, as the stoichiometric coproduct in conversion of fatty aldehydes to alkanes by a cyanobacterial aldehyde decarbonylase. J Am Chem Soc 133:3316-9 (2011) PMID:21341652
Li N et al. Evidence for only oxygenative cleavage of aldehydes to alk(a/e)nes and formate by cyanobacterial aldehyde decarbonylases. Biochemistry 51:7908-16 (2012) PMID:22947199
